Possible Homo sapiens genes, matched automatically to the figure's text: EGFR, NF1, RASA2, KIT, HRAS, NRAS, BRAF, MAP3K11, CCND1, RB1, PTEN, CTNNB1
Possible Mus musculus genes, matched automatically to the figure's text: Cdk2, Cdk4, Egfr, Nf1, Rasa2, Kit, Hras, Nras, Braf, Map3k11, Map2k1, Cdkn2a, Ccnd1, Rb1, Pten, Ctnnb1

Caption: Cyclin-dependent kinase 4 (CDK4) pathway and the frequency of genetic aberrations within CDK4 related pathways altered in mucosal melanomass. (a) Mitogenic signals (e.g. the growth factor/RTK, estrogen, and PI3K signaling pathways) stimulate the accumulation of D-type cyclins in early G1 phase. In response to mitogenic signaling, cyclin D-CDK4/6 phosphorylate the RB. The INK4 protein family, including p16, p15, p18 and p19, act as a brake on the activation of CDK4/CDK6. These D-type cyclins form a complex with CDK4/6 to phosphorylate RB, which regulates E2F transcriptional activity. Hypophosphorylated RB can inhibit transcription by binding to E2F transcriptional regulators, suppressing target gene transcription. Cyclin D-CDK4/6 complex phosphorylates RB, and then partially activating the E2F-family proteins, which results in the E2F target gene transcription, including cyclins A and E and CDK2. With the accumulation of cyclin E, cyclin E-CDK2 complex further phosphorylate RB, forming a positive feedback loop via E2F, releasing and fully activating E2F, to push the cell from G1 to S phase. CDK4/6 inhibitors can prevent cell cycle progression by inhibiting CDK4/6 kinase activity. (b) Deregulation of genes and the frequency of genetic aberrations within the CDK4 related signal pathways in mucosal melanomas: single-nucleotide variants (SNV, blue), copy number gain (GAIN, green), homozygous deletion (LOSS, yellow), frequency of genetic aberrations in pathways (gray). Genomic data of mucosal melanomas derived from our previous study []. INK4, inhibitor of cyclin-dependent kinase; RTK, receptor tyrosine kinases.
Paper: Targeting cyclin-dependent kinase 4/6 as a therapeutic approach for mucosal melanoma. Chao-ji Shi, et al. Melanoma Res. 2021 Dec;31(6):495-503. PMC8568331, F2
Pathway figure: Targeting cyclin-dependent kinase 4/6 as a therapeutic approach for mucosal melanoma
